QYDAFJUKVGVEKO-PKOVDKIBSA-N
Type: small molecule
Organism: Homo sapiens
Identifier: CID:16132339

Targets:
1. QYDAFJUKVGVEKO-PKOVDKIBSA-N (small molecule) up-regulates the activity of MRGPRX1 by chemical activation. PMID 31160049